Compound: (3S)-Citramalyl-CoA
KEGG compound C01011
Also called: L-Citramalyl-CoA; (S)-Citramalyl-CoA; (3S)-3-Carboxy-3-hydroxybutanoyl-CoA

Properties:
  Formula: C26H42N7O20P3S
  Exact mass: 897.1418
  Mol weight: 897.64

Reactions:
  (3S)-Citramalyl-CoA <=> Acetyl-CoA + Pyruvate (R00237, EC 4.1.3.25)
  (3S)-Citramalyl-CoA <=> Itaconyl-CoA + H2O (R02491, EC 4.2.1.56)
  Acetyl-CoA + Citramalate <=> Acetate + (3S)-Citramalyl-CoA (R02955, EC 2.8.3.11)
  Acetyl-CoA + (S)-2-Methylmalate <=> Acetate + (3S)-Citramalyl-CoA (R03153, EC 2.8.3.11)
  Succinyl-CoA + (S)-2-Methylmalate <=> Succinate + (3S)-Citramalyl-CoA (R03154, EC 2.8.3.22)
  3-Methylfumaryl-CoA + H2O <=> (3S)-Citramalyl-CoA (R09282, EC 4.2.1.153)

Pathways:
  C5-Branched dibasic acid metabolism (map00660)
  Carbon fixation pathways in prokaryotes (map00720)
  Metabolic pathways (map01100)
  Microbial metabolism in diverse environments (map01120)
  Carbon metabolism (map01200)

Modules:
  3-Hydroxypropionate bi-cycle (M00376)

Classification:
  Lipids > FA  Fatty acyls > FA07 Fatty esters > FA0705 Fatty acyl CoAs

Cross-references:
  PubChem: 4256
  ChEBI: 36882
  LIPIDMAPS: LMFA07050119
  PDB-CCD: CQM[PDBj]
  NIKKAJI: J2.731.084B
